diethanolamine
Homo sapiens, Comparative Toxicogenomics Database, MeSH C020283

Diethanolamine results in increased expression of mRNA:
- CALB1, WNT1 (PMID 35812078)
- CXCL8 (PMID 29594315)
- RRM2B (PMID 21704725)

Interactions in context:
- [diethanolamine co-treated with Ionomycin co-treated with Tetradecanoylphorbol Acetate] results in decreased expression of IL2 mRNA (PMID 29594315)

Effects on cell and tissue processes:
- diethanolamine results in increased cell population proliferation, in Neural Stem Cells (PMID 35812078)
